Gene-Ontology (GO) term enrichment and pathway term network analysis of DEGs shared by ADJ versus PRE and ATT versus PRE lists (1928 DEPs)
Transcriptomic Profiling in Fins of Atlantic Salmon Parasitized with Sea Lice: Evidence for an Early Imbalance Between Chalimus-Induced Immunomodulation and the Host’s Defense Response. Navaneethaiyer Umasuthan, et al. Int J Mol Sci. 2020 Apr;21(7):2417. PMC7177938, F4

Gene-Ontology (GO) term enrichment and pathway term network analysis of DEGs shared by ADJ versus PRE and ATT versus PRE lists (1928 DEPs). (A) Upregulated DEGs (651 DEPs). (B) Downregulated DEGs (1277 DEPs). GO enrichment analysis was performed by the ClueGO [] plugin in Cytoscape []. Two databases were used, including GO (BP, MF, and CC) and Reactome pathways for retrieving associated terms. Only the networks and pathways with p < 0.05 are illustrated. Functionally grouped networks with terms as nodes linked by edges based on their kappa score level (≥0.4) are shown. Related-GO terms are grouped and illustrated with distinct color and labeled with the same color. The node size represents the significance of term enrichment. Functionally related groups partially overlap. When a particular GO term is shared by two or more different GO cluster groups, the node is shown by multiple colors. The shape of the nodes indicates the source of the database from where a term was retrieved (ellipse, GO_BP; rectangle, GO_MF; triangle, GO_CC; Reactome, hexagon). The thickness of edges indicates the kappa score (strength of intra-connectivity between cluster groups). Related clusters are shown together within a dotted border and labeled with broad themes for discussion purposes. Refer to the for details and high-resolution images.

Automatic matches of the figure's words to Homo sapiens gene names (unchecked): HP, RHO, POLE, PROC, CA1
Automatic matches of the figure's words to Mus musculus gene names (unchecked): Amp2, Hp, st, Rho, Pole, Proc, Ym
